MNXR160578: Phosphatidylglycerol synthase lactis specific

Reaction: CDPdiacylglycerol lactis specific (MNXM1092670) + 100 sn-glycerol 3-phosphate (MNXM66) = Phosphatidylglycerophosphate lactis specific (MNXM1093955) + 100 CMP (MNXM1103302)
Not balanced or not checked.

The same reaction in each source database:
- BiGG PGSA_LLA (Phosphatidylglycerol synthase lactis specific): CMP C9H12N3O8P + H+ + 0.01 Phosphatidylglycerophosphate  lactis specific = Glycerol 3-phosphate + 0.01 CDPdiacylglycerol  lactis specific
